Candidate Homo sapiens genes, from OCR of the figure and alias matching: DUOXA1, C1QA, C1QB, C1QC, C1R, C1S, SERPINA3, ACTG1, ACTG2, FHL5, ACOT7, ACTBL2, POTEKP, POTEM, SEMA6A

Caption: Raja et al. utilized glucose as a methine source for the synthesis of benzimidazoles from o-phenylenediamines via an oxidative cyclization reaction. A wide range of N-substituted benzimidazoles was provided in good yields using TsOH as a catalyst. A plausible reaction pathway was also suggested ().
Paper: Recent achievements in the synthesis of benzimidazole derivatives. Nguyen Thi Chung, et al. RSC Adv. 2023 Oct 31;13(46):32734-32771. PMC10628531, S33
Pathway figure: Recent achievements in the synthesis of benzimidazole derivatives
